Hexestrol
Rattus norvegicus, Comparative Toxicogenomics Database, MeSH D006589

Hexestrol results in decreased activity of protein:
- Akr1b15 (PMID 18845131)
- Akr1c13 (PMID 16788056)

Hexestrol binds to protein:
- Afp (PMID 23013281)

Hexestrol results in decreased expression of protein:
- F7 (PMID 2821645)

Interactions in context:
- Hexestrol inhibits the reaction [16 alpha-iodoestradiol binds to ESR2 protein] (PMID 9048584)

Effects on cell and tissue processes:
- Clomiphene promotes the reaction [Hexestrol inhibits the reaction [Vitamin K results in increased positive regulation of blood coagulation]], in Blood (PMID 2821645)
- Hexestrol inhibits the reaction [Vitamin K results in increased positive regulation of blood coagulation], in Blood (PMID 2821645)
